Curated chemical-gene interactions, Comparative Toxicogenomics Database
Organism: Aedes aegypti

Interactions in context:
- the compound deficiency inhibits the reaction [alpha-terthienyl results in decreased activity of ACHE protein] (PMID 6509086)

Compound: Oxygen (MeSH D010100)
